MYRF (Homo sapiens): relations recorded in Comparative Toxicogenomics Database

MYRF is affected by 2-palmitoylglycerol [PMID 37199045]; Arsenic [PMID 25304211]; FR900359 [PMID 37730182]; N(alpha)-methyl-L-tryptophan [PMID 31054353]; O-methyleugenol [PMID 32234424]; aflatoxin B1 [PMID 27153756, 30157460]; benzo[a]pyrene [PMID 27901495, 32234424]; benzo[e]pyrene [PMID 30157460]; bisphenol A [PMID 30951980, 31715268, 32156529, 32622090]; butanal [PMID 26079696]; caffeine [PMID 35688186]; cisplatin [PMID 27392435]; cobalt dichloride [PMID 19376846, 24386269]; dicrotophos [PMID 28302478]; lead(0) [PMID 31636367]; menadione [PMID 20044591]; methapyrilene [PMID 30157460]; niclosamide [PMID 36318118]; paracetamol [PMID 21420995, 29067470, 32479839, 33387578]; silicon dioxide [PMID 25895662]; sunitinib [PMID 31533062]; triclosan [PMID 30510588].